Reaction: 2-hydroxychromene-2-carboxylate (CHEBI:59350) => (3E)-4-(2-hydroxyphenyl)-2-oxobut-3-enoate (CHEBI:59353)

Catalytic residues:
- Ser11 (Ser11 in PDB 2ime chain A, CATH 3.40.30.10): activator, proton acceptor
- Trp179 (Trp179 in PDB 2ime chain A, CATH 3.40.30.10): electrostatic stabiliser
- Asp182 (Asp182 in PDB 2ime chain A, CATH 3.40.30.10): electrostatic stabiliser
- Asn181 (Asn181 in PDB 2ime chain A, CATH 3.40.30.10): electrostatic stabiliser
- Val168 (Val168 in PDB 2ime chain A, CATH 3.40.30.10), main: electrostatic stabiliser

Mechanism proposal 1 (rating 3 of 3): Ser11 deprotonates GSH which then turns into a nucleophile. The nucleophilic sulphur atom attacks C7 of the substrate causing a isomerisation and rearrangement of the molecule. The end of this rearrangement causes the GSH to cleave its S-C connection to the substrate, ending the reaction. GSH is bound to Val168, Trp179, Asp182 and Asn181. The research indicates the stabilisation of GSH by these residues is a major contributor to the reaction.
Step 1. Ser11 deprotonates and activates GSH. GSH is more likey to release a proton due to residues interacting with it. The residues anchoring GSH are essential for this reaction.
Step 2. GSH bonds its nucleophilic sulphur to the C7 atom of the sustrate.
Step 3. The proton transfer in the substrate is inferred by the curator. The substrate rotates and is rearranged. This bond rearrangement causes a bond cleavage between the substrate and GSH.
Chemical components: overall reactant used, intramolecular rearrangement, michael addition, proton transfer
References: (PMID:17508726); (PMID:14717589); doi:https://doi.org/10.1016/j.bbagen.2012.09.018

The enzyme is 2-hydroxychromene-2-carboxylate isomerase (EC 5.99.1.4), M-CSA entry 983. Reference protein: nahD (Q51948) of Pseudomonas putida (Arthrobacter siderocapsulatus).
Catalyzes the reversible glutathione-dependent isomerization of 2-hydroxychromene-2-carboxylate (HCCA) to trans-O-hydroxybenzylidenepyruvate (THBPA). HCCA isomerases are present in most aerobic organisms including microorganisms, plants, and animals. The group kappa GSH transferases (k-GSTs) are a close relative of the largest group of proteins in nature; the GST group. k-GSTs are dimers with a main catalytic domain, which is the N-terminal domain containing the thioredoxin domain, and the C-terminal domain which is mostly alfa-helical and unlike its GST relatives, inserted into the N-terminal domain. HCCA is a part of the naphthalene catabolic pathway of Pseudomonas putida.
